UBL7: pathway-derived functional interactions
Reactome functional interaction network. Organism: Homo sapiens.

UBL7 is acted on by [expression control] TAF1.